Regulon: SIR2 regulon
Organism: Saccharomyces cerevisiae S288c
Source: YEASTRACT+
Targets: 1493 genes: 0 with DNA binding evidence, 1493 with expression evidence, 0 with both
Sign: positive means that the factor raises the gene's expression
Systematic name: YDL042C
Product: NAD-dependent histone deacetylase SIR2

Microarray analysis - WT vs TF Deletion (indirect evidence; Reimand 2010, PMID 20385592). Strain BY4741; S288C; R1158. Condition: Standard YPD conditions Dataset ewxtracted from The Longhorn Array Database (LAD). Transcription factor gene deletion. Genes negatively regulated (685):
YBR090C, CMD1, YSY6, RPS9B, RPL21A, AIM4, DUR12, ERV15, OM14, THI2, DUT1, TRS20, MIC12, COS2, VBA3, HMLALPHA2, HMLALPHA1, FYV5, KTA1, CWH36, HTL1, HSP30, PMP1, RIM1, RPS14A,
MATALPHA2, MATALPHA1, YCR041W, ACL1, TAH1, TVS1, YCR087W, HMRA2, YCR097W-A, PAU3, YDL241W, GUD1, NHP2, TRM8, RPL35A, RPL41A, RPL41B, RPP1B, HNT1, RRP42, YDL109C, PMT5, RPS16B, RPP1A, MRK1,
RPL31A, YET3, COX9, RPS29B, STP4, MRP10, YDL023C, YDL012C, RPS11A, HEM13, RPS13, PAA1, SED1, SSS1, ALT2, YDR133C, CCW22, YDR154C, HSP42, HTA1, RTN1, DIN7, PEX10, PMP3, PHM6,
ATP5, TIM11, HXT6, HXT3, CNL1, FRQ1, ATP17, LSM6, RPP2B, HPT1, RPB7, YDR417C, RPL12B, RPS17B, RPS18A, GUK1, UGO1, RPL27B, TRS31, PHO8, RPL37B, EMI1, GRX2, SNA2, SOM1,
RPL12A, TCA17, UTR4, HYP2, VMA3, SNU13, PMP2, NTF2, YER010C, TIR1, SBH2, EDC2, YER039C-A, ERG28, ISD11, RPL34A, HMF1, RRT13, VTC1, GET2, RAD51, RPS8B, RPL23B, RPS26B, LSM5,
SPI1, MYG1, YER188W, YFL063W, COS4, YPT1, SMX2, GSY1, IGD1, RPL2A, RPL29, YFR035C, CDC26, BNA6, COS12, BRR6, EMC4, YGL230C, MTC3, EMP24, RPS26A, CUP2, YGL138C, RPL1B, SOH1,
MET13, RPS2, RPL28, YGL102C, SPC105, YBP2, OLE1, ERV14, RPL24A, RPL30, STF2, VMA7, RPS25A, MSP1, POP6, RPL26B, ACB1, NQM1, SCM4, YGR051C, FMP48, ERG25, SPT4, YGR064W, RPL11B,
TPC1, VOA1, RPS23A, FHN1, YGR139W, ECL1, GPC1, YGR151C, TIM13, YGR182C, QCR9, SKI6, YCH1, TRX2, RPS0A, MPC3, SOL4, MGA1, YGR259C, ERV29, COS6, COS8, DUR3, RPS20, YHL012W,
SHU1, RPL14B, QCR10, TIM10, RPL27A, RPS27B, CUP1-1, CUP1-2, NOP10, GAR1, GEP4, FUR1, NSG1, SPL2, RPL42B, RPC10, MPC2, SOL3, YHR180W, SVP26, YHR214W, CSS1, YIL165C, BNR1, AIM20,
COA1, RPL40A, RPL16A, QDR2, POR2, DPH1, YIL100W, AIM19, RPS24B, RPL34B, CBR1, APQ12, RPL2B, SNL1, TIR3, URM1, SEC11, YVH1, DAL1, NRE1, HYR1, YIR042C, YIR043C, YIR044C, ELO1,
RPS14B, RPS22A, BUD19, GON7, ATG27, RPL17B, QCR8, TPK1, CIS3, YJL152W, SNA3, TIM17, RPS21B, ALB1, RPE1, MRPL49, MPS3, SYS1, YJR018W, MDE1, VPS55, ANB1, ISY1, RPA12, RPL43B,
VPS25, SOD1, RPS5, TIM8, HOM6, THI11, YJR162C, YRA2, EMC3, EAP1, YKL202W, ACP1, LOT5, RPL17A, NNK1, RPS27A, YKL153W, GPM1, NNR2, MCR1, RPC25, SDH3, PMU1, SSH4, CWP2,
HOT13, YET1, BLI1, TOA2, TMA19, MDM35, SFK1, YKL033W-A, MRT4, SFT1, RPL14A, GMH1, RPS21A, PAM17, BET3, RPL40B, LDB18, RPL8B, RIX7, ISA1, EMC6, COX17, MEU1, COX12, TRX1,
SPT8, ERG3, RPL22A, BUD28, SND2, FYV7, RGR1, RPL10, LCL2, REX3, CCW12, YLR122C, YLR140W, SPE4, SMD3, YLR156W, YLR159W, YLR161W, PUS5, RPS31, YLR179C, YLR184W, RPL37A, UPS1, PBA1,
COQ9, QRI5, CDC42, YLR230W, BNA5, YLR232W, ARV1, SYM1, TMA7, RPS28B, RSO55, NNT1, RPS30A, ATP14, YLR297W, UBC12, RPL38, RPS25B, SPO77, RPL26A, ORM2, NIT3, ATG33, GRX8, RPS22B,
STP3, PSY3, RPS29A, CCW14, COX8, RPL31B, YLR415C, DIF1, YLR444C, GMC2, RPL6B, COS3, CUE4, TSL1, GIM5, PRE8, YML084W, ATP18, CPR3, RPL6A, SML1, CGI121, RCF1, RPS18B, RPS17A,
APT1, RAD33, MRPL39, YMR007W, PLB1, ADI1, UBC7, RCH1, IMP2, YET2, ARA2, ARG80, SEN15, SDD2, YMR084W, YMR103C, YPK2, ASC1, RPL15B, YMR122C, PKR1, JLP2, REC114, YMR135W-A, RPL13B,
SWP1, HLJ1, YMR181C, ADD37, SPG5, RPL36A, ICY1, ERG2, YMR209C, FSH2, MRPL44, RPS10B, RPL20A, COA6, GTO3, COX7, SAP30, CUE1, SCS7, GPI12, MRPL33, GOT1, YMR294W-A, GSR1, ADH2,
ELP6, ERR3, PAU19, YMR326C, YNL337W, COS1, DDI2, THI12, ZIM17, YNL303W, RPS19B, RPL18B, MRX6, CAF40, ATX1, SUI1, SSU72, MER1, RPS3, RPL42A, YNL150W, PGA2, LSM7, MPF1, AAH1,
FPR1, TOM22, NCS2, CYB5, YNL108C, RPS7B, TOM7, RPL16B, RPL9B, COX5A, YIP3, YNL043C, GPI15, YNL034W, HHF2, KTR5, EFM6, ASI3, PET8, ATO2, SWM2, CSE2, SMM1, HUB1, MRPS12,
RSM19, TRM112, YNR066C, YNR077C, CSS3, HPF1, NOP8, RIB4, RRP40, VPS68, YGK3, RPL25, SMF1, RPS19A, RPL18A, PTH4, INO4, IZH4, ATP19, SDH5, RRT8, NGL1, RPS15, RPP2A, OPI10,
MIM1, IRC10, YOL014W, HTZ1, RPB11, IZH2, YOR008C-A, TIR4, TIR2, ERP4, HSP10, YOR024W, IRC23, TOM6, YOR062C, RPS7A, RPS28A, RPS30B, LIP5, HIS3, YOR203W, RPB10, ODC2, RPB8, YOR225W,
ISU2, MCP1, RPL33B, IRC13, DFR1, TUM1, TMA16, CDC31, GPN2, RBL2, PNT1, TPO4, CAF20, YOR277C, RDL1, RPS10A, DGK1, RPL20B, YOR314W, YOR318C, SNC2, VMA4, SOG2, YOR365C, RAD17,
RPS12, FIT3, YOR387C, FEX1, FEX2, ATP15, YPL251W, ATG41, RPL36B, RBD2, VMA11, USV1, YPL229W, RPL1A, SAR1, NIP7, PGC1, YIG1, RPL7B, YPL197C, RTC6, PET20, ATG5, PPT2, POC4,
RPL33A, YPL142C, ODC1, RPL5, TAF14, MEI5, INA17, MGR2, EEB1, SEC62, RPS6A, YPL088W, YDC1, RPS9A, YPL080C, RPL21B, YPL077C, HTC1, GRX5, SUR1, LEE1, ELC1, MRX11, SKS1, RMI1,
CIP1, ICL2, YPR012W, YPR015C, TIF6, ATP20, YOP1, ERV2, IRC16, RPL43A, YPR044C, YPR050C, MAK3, NHP6A, YPR053C, JID1, YPR063C, AIM2, SPC72, BOL3, YAL045C, GCV3, POP5, ATS1, SYN8,
PAU7, UIP3, DFP2, YAR053W, YAR066W, YAR068W, YAR075W, RPL32, SCS22, RPL23A, YBL070C, CMC2, URA7, YBL028C, POP8, ALK2, HTA2, HTB2, NTH2, HHF1, GAL7, PDX3, RPS11B, REG2, NRG2,
ECM8, PRY1, ICS3, NET1, YJL064W, LOH1, ECM19, YCL074W, YAL069W, YER087C-A

Microarray analysis - WT vs TF Deletion (indirect evidence; Reimand 2010, PMID 20385592). Strain BY4741; S288C; R1158. Condition: Standard YPD conditions Dataset ewxtracted from The Longhorn Array Database (LAD). Transcription factor gene deletion. Genes positively regulated (808):
PBY1, GRS1, CCZ1, MAK5, MRPS9, ICS2, AMN1, TOS1, DTR1, SMP1, KTR3, FTH1, NGR1, ROT2, YBR242W, BIT2, HSM3, VBA2, MAL31, YBR300C, PRD1, SRO9, FUS1, YCL001W-A, YCR018C-A,
MAK32, MAK31, RRT12, YCR050C, PWP2, PAT1, TUP1, YCR085W, ABP1, CDC39, AIM6, YPD1, BRE4, HO, GCS1, CWC2, GLE1, HEM3, VMA1, AIR2, PAR32, GLT1, YDL162C, DHH1, SAS10,
NOP14, COP1, RPO21, SNA4, KIN28, SUB2, MDH3, SIR2, NAT1, PUS9, GRX6, MAF1, YDR015C, YDR034C-A, PDC2, YDR094W, STE5, TMN2, TRS85, YDR109C, KIN1, SAC6, FIN1, YCF1, SAN1,
SWI5, KGD2, YDR149C, NUM1, SAC3, STB3, MSS116, UME6, GCD6, TCP1, AHA1, SEC26, YDR239C, BUD26, PRP28, AKR1, HEL2, CIA1, YDR269C, YDR274C, RNH202, HRQ1, SRP101, HDA2, PRO1,
CFT1, RSC3, GIC2, SUM1, HIM1, UTP4, YCG1, YSP2, RQC1, MSN5, YDR340W, MRP1, SBE2, YPQ2, GGA1, MOR1, DIT1, TRS120, STE14, GPI19, LRS4, ADA2, HEH2, MFA1, PLM2,
LPP1, PSP1, FIT1, DSF1, HPA3, SIT1, HAT2, POL5, CYC7, RIP1, GEA2, TMA20, SPC25, ISC1, RPN3, HVG1, TPA1, FCY22, VHR2, YER066C-A, ARG56, RNR1, AIM10, SHC1, AST2,
TMN3, YCK3, DSE1, GDI1, YER138W-A, FTR1, UBP3, OXA1, PAB1, RPH1, TMT1, YER181C, YER189W, YRF1-2, YFL068W, YFL067W, YFL066C, SNZ3, RGD2, GYP8, STE2, BST1, VTC2, NIC96, UBP6,
PTR3, SMC2, MRX20, ADH4, PDE1, GUS1, CHC1, YGL193C, AMS1, NUT1, INO80, ROG1, MON1, NAB2, TAF6, PAN2, NUP145, LIF1, YGL088W, AFT1, MRH4, PYC1, AGA2, CDH1, KSS1,
BUD9, RME1, VHT1, ART5, YGR079W, DBF2, VAS1, NOP7, SRB5, VMA21, SPT6, YGR117C, YGR122C-A, YGR130C, SKN1, CHO2, TIF4631, TRS65, ADE3, CRM1, PFK1, APL6, MES1, CWC22, YRF1-3,
YHL050C, GUT1, NPR3, MRP4, TCD1, GPA1, ARG4, RPN1, DAP2, PUT2, NCP1, PCL5, NMD2, SBE22, GGA2, TOM71, SET1, MSH1, YCK1, ARO9, YHR145C, CRP1, SKG6, IKI1, LNP1,
UTP9, RIX1, MNL1, SCH9, YHR219W, UBP7, AXL2, ASG1, RPN2, FIS1, YRB2, YIL060W, PCL7, SYG1, ULP2, SSM4, BAR1, DSN1, MGA2, SOP4, MNN5, ASG7, SET2, PIR5, SSY5,
DAS1, AIM23, MTC1, GZF3, NOP9, MRX12, RBH2, TAH11, KCH1, CBF1, MNN14, STE18, YJR087W, BUD4, MNS1, NMD5, SGM1, BAT2, MPH3, FRE2, SRY1, LOS1, PEX1, FAT3, ASH1,
TGL1, PGM1, PRR1, YKL111C, YKL102C, MUD2, STB6, NUP100, DCW1, RGT1, TTI1, TFA1, RAM2, PUT3, VPS1, OSH6, PRY2, YKR018C, SIS2, YKR073C, NUP133, FRE6, FPS1, FRA1, KNS1,
DNM1, PSR2, ADE16, RSC58, MLH2, AFB1, YLR041W, NFG1, PDC1, YLR046C, FRE8, MLO50, MNL2, FRS1, PET309, MEF1, SIC1, ALT1, KIN2, CHA4, REA1, YLR108C, HOG1, AVL9, CFT2,
MSL5, APC2, DIP2, NHA1, ACF2, PEP3, YLR152C, SEC10, SWI6, TOS4, SKG3, MDL1, ATG26, MMR1, ENT2, HRD3, UTP13, YLR236C, VPS34, HAP1, HSP60, NEJ1, MCM5, ACO1, STT4,
CDC3, BUD6, MMS22, YLR334C, VRP1, YLR338W, GAS2, YLR345W, LUG1, BUD8, RSC2, YLR358C, VPS38, DCR2, SMC6, IKI3, VPS33, AFG2, VIP1, SPP382, TUS1, MAG2, CNA1, SEC39, VMA6,
FPR4, LEU3, SST2, PDP3, YRF1-4, YRF1-5, NAB6, ZDS2, ARG81, UTP14, ALO1, TUB1, TDA9, DUS1, WAR1, TCB3, RSE1, PRP39, CAT2, SRC1, NSE5, PPZ1, SPT5, YML003W, CDC5,
CLU1, SOK2, YMR027W, MSN2, YMR046W-A, YMR052C-A, STV1, FET3, UBX4, NAM7, AIP1, CTF13, SNO1, MUB1, YKU80, MYO5, ASI1, STO1, POM152, SIP5, RPS16A, FDO1, NUP53, YMR158C-A, CVM1,
CEP3, DDR48, YMR173W-A, RTP1, HSC82, GCV2, GYL1, YMR196W, CIK1, DML1, EFR3, GAS3, SKY1, ERG8, UBP8, TAF7, RRP5, PEP5, BCH1, PET111, RRN9, RCE1, DSK2, FCP1, PRM15,
ATR2, DSS1, HSH155, TDA1, LCB1, ADE4, YME2, UBP15, FKS3, PSE1, NIP1, YRF1-6, SNO2, PEX6, MDJ2, EGT2, VNX1, HXT14, PHA2, EMW1, SKP2, CLA4, MON2, PCL1, SEC21,
PIK1, TEX1, RAD50, CRS1, SLA2, KEX2, BNI4, POP1, VID27, WHI3, CHS1, SRP1, RHO5, TDA7, APC1, CUZ1, INN1, YNL146W, YNL140C, THO2, FAR11, SPC98, NMA111, DCP2, DMA2,
MET4, NST1, TCB2, MKT1, NIS1, MKS1, FKH2, SUN4, VAC7, SFB2, COG6, BDP1, YNL018C, VPS27, LRO1, ACC1, ABZ1, MRX15, MVD1, AGA1, BRE5, HOL1, PUL4, BDS1, ENB1,
FRE7, CTR9, ARG8, PFK27, MED7, YOL134C, MCH4, YOL106W, WSC3, NDJ1, PKH2, MSH2, DUF1, ATG19, MDM20, YOL075C, HST1, CRT10, YOL057W, GAL11, PSK2, YOL037C, IFM1, DIS3, YOL013W-A,
CSI2, TOP1, SIN3, SLG1, RTS1, PET127, HST3, STI1, DFG16, EXO1, HIR2, WHI2, RAT1, ETT1, SGT1, ASE1, LPL1, SLD7, MSA1, SGO1, UFE1, TGL5, PTC5, CIM1, RPO31,
RTC5, VPS17, ELG1, YOR146W, SPP2, GAC1, DCI1, ULS1, SLK19, RET1, STE4, RFC1, DSC3, HER1, KIN4, OSW1, TRE2, RIM20, YPK9, YOR296W, RAX1, RRG7, SNU66, GNT1, LDB19,
FRT1, MYO2, SCD5, MIP1, ALA1, TEA1, RPA190, YOR345C, REV1, MNE1, MSC6, GDS1, PRT1, MRS6, NDD1, ATF1, AMF1, YRF1-7, SAM3, CLN2, BBP1, VIK1, GYP5, IQG1, HSP82,
ALG5, NEW1, PUS1, RKM1, HRR25, APL5, MIY2, POS5, MRN1, RTT10, NIP100, MEX67, CDC60, AIM44, FRK1, MKK2, GIP3, YPL136W, NAN1, KAP120, TFB2, VPS30, HOS3, BEM3, SSE1,
SYH1, MSD1, FMP30, BRO1, SEN54, MOT1, GCR1, RGL1, TIM50, ALD6, PDR12, DIG1, NOP4, SSN3, SVL3, MET12, SWI1, RRP12, NCR1, AEP3, PDH1, YPR002C-A, SUT2, SDD4, YME1,
YPR027C, NTO1, SRO7, ARP7, PUF2, SEC8, TFB4, MED1, NVJ2, YPR123C, URN1, CUR1, MLC2, YPR196W, PTA1, CDC24, SAW1, CCR4, PSK1, ERP2, ADE1, FLO1, YAR061W, YBL113C, YBL107W-A,
YBL077W, YBL071C, AST1, UBP13, SAS3, PIN4, FUS3, UTP20, YBR012C, YPK3, QDR3, ORC2, YBR075W, TEC1, POL30, TOK1, SRS2, GWT1, LAS21, BNA3, YHC3, SDH9, YAR009C, YCL019W, YDR034C-C,
YDR098C-A, YDR170W-A, YDR210C-C, YDR210W-A, YDR316W-A, YDR365W-B, YDR365W-A, YER138C, YER137C-A, YER159C-A, YGR038C-A, YAR010C, YGR027W-A, YGR161C-C, YHL009W-B, YIL080W, YJR027W, YJR028W, YJR026W, YLR035C-A, YLR157C-A, YLR227W-A, YLR256W-A, YLR410W-A, YML040W,
YMR045C, YNL284C-A, YNL054W-A, YOL103W-B, YOL103W-A, YOR142W-B, YOR142W-A, YOR192C-A, YOR343W-B, YOR343W-A, YPL257W-A, YPL257W-B, YPL060C-A, YBL005W-A, YBR012W-A, YBL101W-A, YBR012W-B, YCL020W, YDR261W-A, YFL002W-B, YGR161W-A, YGR161W-B, YHR214C-B, YHR214C-C, YJR029W,
YLR410W-B, YML045W-A, YMR046C, YMR050C, YMR051C, YOR192C-B, YPR158W-B, YIL082W
